Reaction: a 2'-deoxyribonucleoside 5'-phosphate + 2 phosphate = a 2'-deoxyribonucleoside 5'-triphosphate + 2 H2O
Not balanced or not checked.
Compounds:
- a 2'-deoxyribonucleoside 5'-phosphate (MNXM6057; chebi:65317), C5H8O6P*, charge -2, SMILES [*][C@H]1C[C@H](O)[C@@H](COP(=O)([O-])[O-])O1
- phosphate (MNXM9; chebi:43474), HO4P, charge -2, SMILES [H]OP(=O)([O-])[O-]
- a 2'-deoxyribonucleoside 5'-triphosphate (MNXM96330; chebi:61560), C5H8O12P3*, charge -4, SMILES [*][C@H]1C[C@H](O)[C@@H](COP(=O)([O-])OP(=O)([O-])OP(=O)([O-])[O-])O1
- H2O (WATER; mnx:WATER), H2O, charge 0, SMILES [H]O[H]

The same reaction in each source database:
- Rhea: a 2'-deoxyribonucleoside 5'-triphosphate + 2 H2O = a 2'-deoxyribonucleoside 5'-phosphate + 2 phosphate + 2 H(+)

Names: apyrase
EC numbers: 3.6.1.5 (apyrase)
Source identifiers: Rhea 64912
MetaNetX MNXR194333
